L-valine biosynthesis in Parafrankia sp. (strain EAN1pec)

Class: Amino-acid biosynthesis

Sub-pathway: L-valine from pyruvate
Step 2 of 4: Ketol-acid reductoisomerase (NADP(+)), gene ilvC (Franean1_1092), UniProt A8L548, EC 1.1.1.86
  (2R)-2,3-dihydroxy-3-methylbutanoate + NADP(+) = (2S)-2-acetolactate + NADPH + H(+) [RHEA:22068]
  (2R,3R)-2,3-dihydroxy-3-methylpentanoate + NADP(+) = (S)-2-ethyl-2-hydroxy-3-oxobutanoate + NADPH + H(+) [RHEA:13493]
  Cofactors: Mg(2+)
  Evidence for the pathway: by sequence model
Step 3 of 4: Dihydroxy-acid dehydratase, gene ilvD (Franean1_7305), UniProt A8L8S7, EC 4.2.1.9
  (2R)-2,3-dihydroxy-3-methylbutanoate => 3-methyl-2-oxobutanoate + H2O [RHEA:24809]
  (2R,3R)-2,3-dihydroxy-3-methylpentanoate => (S)-3-methyl-2-oxopentanoate + H2O [RHEA:27694]
  Cofactors: [2Fe-2S] cluster, Mg(2+)
  Function: Functions in the biosynthesis of branched-chain amino acids. Catalyzes the dehydration of (2R,3R)-2,3-dihydroxy-3-methylpentanoate (2,3-dihydroxy-3-methylvalerate) into 2-oxo-3-methylpentanoate (2-oxo-3-methylvalerate) and of (2R)-2,3-dihydroxy-3-methylbutanoate (2,3-dihydroxyisovalerate) into 2-oxo-3-methylbutanoate (2-oxoisovalerate), the penultimate precursor to L-isoleucine and L-valine, respectively.
  Evidence for the pathway: by sequence model
